Pathway figure: Targeting transforming growth factor‐B signalling for cancer prevention and intervention: Recent advances in developing small molecules of natural origin
Paper: Targeting transforming growth factor‐β signalling for cancer prevention and intervention: Recent advances in developing small molecules of natural origin. Devesh Tewari, et al. Clin Transl Med. 2022 Apr;12(4):e795. PMC8982327, F5
Candidate Homo sapiens genes, from OCR of the figure and alias matching: TGFB2, PTEN, SMAD4, SMAD2, SMAD3

Caption: Mechanism of different natural compounds targeting the TGF‐β pathway in cancer. The figure illustrates the effects of various bioactive phytocompounds, such as betulinic acid, caffeine, diosgenin, ginsenoside, podophyllotoxin and resveratrol, on apoptosis, cell cycle, cell proliferation and metastasis linked to interference with the TGF‐β signalling
